Automatic matches of the figure's words to Homo sapiens gene names (unchecked): PTEN, MTOR, CTNNB1, H19, LINC-ROR, LRP6, LRP5, APC, MIR1246, MDM2

Caption: Curcumin modulates cancer progression by regulating multiple signal transduction pathways. (I) Akt/PI3K/mTOR signaling pathway. PTEN inhibits the activation of Akt by PI3K, mTOR phosphorylates p70S6K1 (S6K1) and 4E-BP1 leading to activation of pathways involved in cell growth and survival. Curcumin inhibit the Akt/PI3K/mTOR pathway by enhancing the activity of PTEN via decreasing miR-21 and inhibiting the activity of PI3K via upregulating miR-192-5p, miR-206, miR-203; (II) MAPK signaling pathway. Signaling cascades leading to activation of the MEKs, which lead to activation of the ERK1/2, p38, and JNK cascades, and then initiate the gene transcription. Curcumin activated p38 MAPK via upregulating miR-378, leading to elevated p21/27, cleaved-caspase-3,9 expression, decreased Bcl-2, MMP2/9 expression. (III) Wnt/β-catenin pathway. Wnt binds both Frizzled and LRP5/6 receptors to initiate the dissociation of the Axin/APC/GSK3β complex. β-catenin phosphorylation and then translocates to the nucleus to bind TCF/LEF co-transcription factors, which induces the Wnt-response gene transcription. Curcumin inhibits the Wnt/β-catenin pathway by inhibiting lncRNA H19, lincROR, miR-130, 21 and upregulating miR-192-5p and miR-33b; (IV) JAK/STAT signaling. The pathway is activated by the binding of a ligand and then convey signals downstream STATs, whereas STATs are transcription factors that activate gene expression; (V) p53 signaling pathway. AKT-induced activation of MDM2, which can inhibit the antitumor activity of p53. Curcumin enhances the anti-tumor activity of p53 by inhibiting lncRNA H19, miR-1246, miR-19; (VI) NF-kB signaling pathway. Signaling cascade leads to the phosphorylation of IkBα resulting in degradation by the proteasome. This releases the NF-kB/p65/p50 complex and allows it to translocate to the nucleus for gene transcription. AKT, v-akt murine thymoma viral oncogene; PI3K, phosphatidylinositol 3-kinase; mTOR, mammalian target of rapamycin; PTEN, phosphatase and tensin homolog; MAPK, mitogen-activated protein kinase; MMP, matrix metalloprotinase), ERKs (extracellular regulated protein kinases), JNK (c-Jun N-terminal kinase; APC, adenomatous polyposis coli; Dvl, Disheveled; GSK3β, glycogen synthase kinase 3β; LRP5/6, low density lipoprotein receptor-related protein 5/6; TCF/LEF, T-cell factor/lymphoid enhancer-binding factor; JAK/STAT, janus kinase/signal transducers and activators of transcription; MDM2, murine double minute 2; NF-κB, nuclear factor kappa B; IKK, IκB kinase; IκBa, IkappaBa.
Paper: Curcumin Regulates Cancer Progression: Focus on ncRNAs and Molecular Signaling Pathways. Haijun Wang, et al. Front Oncol. 2021;11:660712. PMC8072122, F1
Pathway figure: Curcumin Regulates Cancer Progression: Focus on ncRNAs and Molecular Signaling Pathways
